A KEGG ortholog group

Reactions catalysed
  AMP + H2O <=> Adenosine + Orthophosphate (R00183)
  CMP + H2O <=> Cytidine + Orthophosphate (R00511)
  UMP + H2O <=> Uridine + Orthophosphate (R00963)
  IMP + H2O <=> Inosine + Orthophosphate (R01126)
  GMP + H2O <=> Guanosine + Orthophosphate (R01227)
  dTMP + H2O <=> Thymidine + Orthophosphate (R01569)
  dCMP + H2O <=> Deoxycytidine + Orthophosphate (R01664)
  dGMP + H2O <=> Deoxyguanosine + Orthophosphate (R01968)
  dAMP + H2O <=> Deoxyadenosine + Orthophosphate (R02088)
  dUMP + H2O <=> Deoxyuridine + Orthophosphate (R02102)
  Nicotinamide D-ribonucleotide + H2O <=> Nicotinamide-beta-riboside + Orthophosphate (R02323)
  Xanthosine 5'-phosphate + H2O <=> Xanthosine + Orthophosphate (R02719)
  Nicotinate D-ribonucleotide + H2O <=> Nicotinate D-ribonucleoside + Orthophosphate (R03346)
  2'-Deoxyinosine 5'-phosphate + H2O <=> Deoxyinosine + Orthophosphate (R12958)

Pathways
  Purine metabolism (map00230)
  Pyrimidine metabolism (map00240)
  Nicotinate and nicotinamide metabolism (map00760)
  Metabolic pathways (map01100)
  Biosynthesis of secondary metabolites (map01110)
  Nucleotide metabolism (map01232)

Modules
  Adenine ribonucleotide degradation, AMP => Urate (M00958)
  Guanine ribonucleotide degradation, GMP => Urate (M00959)

Diseases
  Hereditary spastic paraplegia (H00266)

Functional classification
  Enzymes > 3. Hydrolases > 3.1  Acting on ester bonds > 3.1.3  Phosphoric-monoester hydrolases > 3.1.3.5  this ortholog

Name of this ortholog: 5'-nucleotidase
KEGG ortholog K01081
EC: 3.1.3.5

Genes in model organisms
  Homo sapiens (human): NT5C1B-RDH14, NT5C3B, NT5C2, NT5DC4, NT5C, NT5E, NT5C3A, NT5M, NT5C1A, NT5C1B
  Mus musculus (house mouse): Nt5m, Nt5c1a, Nt5c, Nt5el, Nt5c1b, Nt5c2
  Drosophila melanogaster (fruit fly): CG11883, Nt5b
  Caenorhabditis elegans (nematode): Y71H10B.1
  Rattus norvegicus (rat): Nt5c, Nt5c2, Nt5m, Nt5c1b, Nt5c1a
  Danio rerio (zebrafish): nt5m, nt5c2a, nt5c2l1, nt5c2b, LOC560627, nt5c1bb, nt5c1aa, nt5c1ba, nt5c1ab

Cross-references
  COG: COG0737
  GO: 0008253

References
  Hunsucker SA et al. Human cytosolic 5'-nucleotidase I: characterization and role in nucleoside analog resistance. J Biol Chem 276:10498-504 (2001) doi:10.1074/jbc.M011218200
  Sala-Newby GB and Newby AC. Cloning of a mouse cytosolic 5'-nucleotidase-I identifies a new gene related to human autoimmune infertility-related protein. Biochim Biophys Acta 1521:12-8 (2001) doi:10.1016/s0167-4781(01)00278-0
  Oka J et al. Molecular cloning of human cytosolic purine 5'-nucleotidase. Biochem Biophys Res Commun 205:917-22 (1994) PMID:7999131
